Relations of Homo sapiens DHX38 in Comparative Toxicogenomics Database, through Pathway Commons
Gene-to-gene relations here were derived automatically, often by joining two papers through a shared chemical. They need not mean that one gene acts on the other.

DHX38 has its expression controlled by INS [PMID 28628672].
DHX38 is affected by 2,2',4,4'-Tetrabromodiphenyl ether [PMID 31675489]; 2,4,6-tribromophenol [PMID 31675489]; 3,3',5,5'-tetrabromobisphenol A [PMID 31675489]; 3-isobutyl-1-methyl-7H-xanthine [PMID 28628672]; FR900359 [PMID 37730182]; Resveratrol [PMID 18089832, 23557933]; aflatoxin B1 [PMID 27153756]; aristolochic acid A [PMID 33212167]; benzo[a]pyrene [PMID 27901495]; bisphenol A [PMID 31675489]; bisphenol F [PMID 28628672]; clozapine [PMID 34122009]; decabromodiphenyl ether [PMID 31675489]; dexamethasone [PMID 28628672]; doxorubicin [PMID 29803840]; haloperidol [PMID 34122009]; indometacin [PMID 28628672]; ivermectin [PMID 32959892]; quercetin [PMID 35688186]; ribonucleotide; tamoxifen [PMID 15590111]; testosterone enanthate [PMID 17440010]; urethane [PMID 28818685]; valproic acid [PMID 29154799].